OSGIN1 (oxidative stress induced growth inhibitor 1)
Signalling relations curated in SPIKE. Organism: Homo sapiens.

Upstream: NFE2L2 activates (+) OSGIN1 by transcription regulation [Jyrkk?nen 2008, PMID 18535259]